Organism: Homo sapiens

Ligands in cell-cell communication lists:
1. IL22 (Interleukin-22): listed by CellChatDB (via LIANA), Cellinker (via LIANA), LIANA consensus, OmniPath ligrecextra; PMID 11035029, 10875937, 11564763, 58985

Receptor: IL10RB+IL22RA1